Automatic matches of the figure's words to Homo sapiens gene names (unchecked): TNF, ELN, PROC, GAN, TW

Caption: Retrograde eCB signaling pathway diagrams (KEGG pathway hsa04723). (a) TNF + CBD versus TNF. (b) TNF + BAK versus TNF. (c) TNF + ELN versus TNF. (d) TNF +B+E versus TNF. In a‒d, pathway elements are color coded to reflect the FC estimate of corresponding genes for the indicated comparison (see scale, bottom right). BAK, bakuchiol; CBD, cannabidiol; eCB, endocannabinoid; ); ELN, ethyl (linoleate/oleate); FC, fold change; KEGG, Kyoto Encyclopedia of Genes and Genomes.
Paper: Bakuchiol and Ethyl (Linoleate/Oleate) Synergistically Modulate Endocannabinoid Tone in Keratinocytes and Repress Inflammatory Pathway mRNAs. William R. Swindell, et al. JID Innov. 2023 May;3(3):100178. PMC10041561, F15
Pathway figure: Bakuchiol and Ethyl (Linoleate/Oleate) Synergistically Modulate Endocannabinoid Tone in Keratinocytes and Repress Inflammatory Pathway mRNAs
